MATALPHA2 (SGD:S000000635)
Organism: Saccharomyces cerevisiae S288C
Type: Gene Ontology causal activity model

Annotated activities:
- MATALPHA2 has DNA binding, bending [PMID 7739902]
- MATALPHA2 has DNA-binding transcription repressor activity, RNA polymerase II-specific [PMID 15598821]
- MATALPHA2 acts in negative regulation of transcription by RNA polymerase II [PMID 3893743]
- MATALPHA2 has sequence-specific DNA binding [PMID 3893743]
Other statements:
- MATALPHA2 (located in nucleus) [PMID 1976249]